FGFR1-FLT1 complex
Homo sapiens, CORUM

VEGFB is an endogenous inhibitor of angiogenesis. VEGFB competes with FGF2 for FGFR1 binding. By binding to FGFR1 and inducing FGFR1-VEGFR1 complex formation VEGFB inhibits the FGF2-FGFR1-driven angiogenesis and tumor growth.

Synonyms: FGFR1-VEGFR1 complex
Functions: cell surface receptor protein tyrosine kinase signaling pathway; cellular response to vascular endothelial growth factor stimulus; vascular endothelial growth factor signaling pathway; regulation of angiogenesis
Cell line: retinal endothelial cells (HRECs), VEGF-B treated
Purification: coimmunoprecipitation; proximity ligation assay
Reference: PMID 37591843

Subunits (2):
- FGFR1 (fibroblast growth factor receptor 1): Fibroblast growth factor receptor 1
- FLT1 (fms related receptor tyrosine kinase 1): Vascular endothelial growth factor receptor 1
